Pseudomonas aeruginosa UCBPP-PA14 (BioModels MODEL2106110001): Streptomycin biosynthesis
Organism: Pseudomonas aeruginosa UCBPP-PA14
3 reactions and 3 genes.

1. DTDP-4-dehydrorhamnose reductase, EC 1.1.1.133
   NADP + dTDP-rhamnose <=> NADPH + H+ + dTDP-4-oxo-L-rhamnose  (cytosol)
   Genes: rmlD

2. DTDP-4-dehydrorhamnose 3,5-epimerase, EC 5.1.3.13
   dTDP-4-oxo-6-deoxy-D-glucose <=> dTDP-4-oxo-L-rhamnose  (cytosol)
   Genes: rmlC

3. DTDPglucose 4,6-dehydratase, EC 4.2.1.46
   dTDPglucose => H2O + dTDP-4-oxo-6-deoxy-D-glucose  (cytosol)
   Genes: rmlB

Genes: rmlD, rmlB, rmlC